Organism: Homo sapiens
Source: CellChatDB complex, pathway

Members (16):
- IFNA10, IFNA13, IFNA14, IFNA16, IFNA17, IFNA2, IFNA21, IFNA4, IFNA5, IFNA6, IFNA7, IFNA8, IFNB1, IFNE, IFNK, IFNW1

Category: IFN-I